mmu-miR-878-3p
Mus musculus, miRTarBase

Content: experimentally tested microRNA to target interactions; genes are those of the organism named

Weak evidence from HITS-CLIP, PMID 19536157 (2):
Itpk1 Zzz3

Weak evidence from HITS-CLIP, PMID 21258322 (3):
Cplx3 Denr Ccdc82

Weak evidence from HITS-CLIP, PMID 23142080 (2):
- Slc38a9 (solute carrier family 38, member 9)
- Wdr26 (WD repeat domain 26)

Weak evidence from HITS-CLIP, PMID 23597149 (3):
Mterf4, Gla, Atp5mc3

Weak evidence from HITS-CLIP, PMID 25083871 (1):
Ybey
